Organism: Tetrahymena thermophila

Sub-pathway: pyruvate from D-glyceraldehyde 3-phosphate
Step 2 of 5: Phosphoglycerate kinase, gene PGK, UniProt P50313, EC 2.7.2.3
  (2R)-3-phosphoglycerate + ATP = (2R)-3-phospho-glyceroyl phosphate + ADP [RHEA:14801]
  Cofactors: Mg(2+)

Pathway: glycolysis (carbohydrate degradation) in Tetrahymena thermophila.
